Oxonic Acid
Mus musculus, Comparative Toxicogenomics Database, MeSH D010094

Interactions in context:
- Allopurinol inhibits the reaction [[Oxonic Acid analog co-treated with Hypoxanthine] results in decreased expression of ABCG2 mRNA] (PMID 34687833)
- Allopurinol inhibits the reaction [[Oxonic Acid analog co-treated with Hypoxanthine] results in decreased expression of ABCG2 protein] (PMID 34687833)
- [Oxonic Acid analog co-treated with Hypoxanthine] results in decreased expression of ABCG2 mRNA (PMID 34687833)
- [Oxonic Acid analog co-treated with Hypoxanthine] results in decreased expression of ABCG2 protein (PMID 34687833)
- Polysaccharides inhibits the reaction [[Oxonic Acid analog co-treated with Hypoxanthine] results in decreased expression of ABCG2 mRNA] (PMID 34687833)
- Polysaccharides inhibits the reaction [[Oxonic Acid analog co-treated with Hypoxanthine] results in decreased expression of ABCG2 protein] (PMID 34687833)
- Allopurinol inhibits the reaction [[Oxonic Acid analog co-treated with Hypoxanthine] results in decreased expression of SLC17A1 mRNA] (PMID 34687833)
- Allopurinol inhibits the reaction [[Oxonic Acid analog co-treated with Hypoxanthine] results in decreased expression of SLC17A1 protein] (PMID 34687833)
- [Oxonic Acid analog co-treated with Hypoxanthine] results in decreased expression of SLC17A1 mRNA (PMID 34687833)
- [Oxonic Acid analog co-treated with Hypoxanthine] results in decreased expression of SLC17A1 protein (PMID 34687833)
- Polysaccharides inhibits the reaction [[Oxonic Acid analog co-treated with Hypoxanthine] results in decreased expression of SLC17A1 protein] (PMID 34687833)
- Allopurinol inhibits the reaction [[Oxonic Acid analog co-treated with Hypoxanthine] results in increased expression of SLC22A12 mRNA] (PMID 34687833)
- Allopurinol inhibits the reaction [[Oxonic Acid analog co-treated with Hypoxanthine] results in increased expression of SLC22A12 protein] (PMID 34687833)
- [Oxonic Acid analog co-treated with Hypoxanthine] results in increased expression of SLC22A12 mRNA (PMID 34687833)
- [Oxonic Acid analog co-treated with Hypoxanthine] results in increased expression of SLC22A12 protein (PMID 34687833)
- Polysaccharides inhibits the reaction [[Oxonic Acid analog co-treated with Hypoxanthine] results in increased expression of SLC22A12 mRNA] (PMID 34687833)
- Polysaccharides inhibits the reaction [[Oxonic Acid analog co-treated with Hypoxanthine] results in increased expression of SLC22A12 protein] (PMID 34687833)
- Allopurinol inhibits the reaction [[Oxonic Acid analog co-treated with Hypoxanthine] results in decreased expression of SLC22A6 mRNA] (PMID 34687833)
- Allopurinol inhibits the reaction [[Oxonic Acid analog co-treated with Hypoxanthine] results in decreased expression of SLC22A6 protein] (PMID 34687833)
- [Oxonic Acid analog co-treated with Hypoxanthine] results in decreased expression of SLC22A6 mRNA (PMID 34687833)
- [Oxonic Acid analog co-treated with Hypoxanthine] results in decreased expression of SLC22A6 protein (PMID 34687833)
- Polysaccharides inhibits the reaction [[Oxonic Acid analog co-treated with Hypoxanthine] results in decreased expression of SLC22A6 mRNA] (PMID 34687833)
- Polysaccharides inhibits the reaction [[Oxonic Acid analog co-treated with Hypoxanthine] results in decreased expression of SLC22A6 protein] (PMID 34687833)
- Allopurinol inhibits the reaction [[Oxonic Acid analog co-treated with Hypoxanthine] results in increased activity of XDH protein] (PMID 34687833)
- [Oxonic Acid analog co-treated with Hypoxanthine] results in increased activity of XDH protein (PMID 34687833)
- Polysaccharides inhibits the reaction [[Oxonic Acid analog co-treated with Hypoxanthine] results in increased activity of XDH protein] (PMID 34687833)

Effects on cell and tissue processes:
- Allopurinol inhibits the reaction [[Oxonic Acid analog co-treated with Hypoxanthine] results in increased leukocyte migration involved in inflammatory response], in Kidney (PMID 34687833)
- [Oxonic Acid analog co-treated with Hypoxanthine] results in increased leukocyte migration involved in inflammatory response, in Kidney (PMID 34687833)
- Polysaccharides inhibits the reaction [[Oxonic Acid analog co-treated with Hypoxanthine] results in increased leukocyte migration involved in inflammatory response], in Kidney (PMID 34687833)
- Allopurinol inhibits the reaction [[[Oxonic Acid analog co-treated with Hypoxanthine] affects urate metabolic process] which results in increased abundance of Uric Acid], in Serum (PMID 34687833)
- [Oxonic Acid analog co-treated with Hypoxanthine] affects urate metabolic process, in Serum (PMID 34687833)
- [[Oxonic Acid analog co-treated with Hypoxanthine] affects urate metabolic process] which results in increased abundance of Uric Acid, in Serum (PMID 34687833)
- Polysaccharides inhibits the reaction [[[Oxonic Acid analog co-treated with Hypoxanthine] affects urate metabolic process] which results in increased abundance of Uric Acid], in Serum (PMID 34687833)
